(Gal)3 (GalNAc)1 (GlcNAc)5 (LFuc)1 (Man)3 (Neu5Ac)2
KEGG glycan G04778

Properties
- Mass: 2938.7
- Composition: (Gal)3 (GalNAc)1 (GlcNAc)5 (LFuc)1 (Man)3 (Neu5Ac)2

Cross-references
- CCSD
- GlyTouCan: G57075OH
- JCGGDB: JCGG-STR011192
